ptger1b, prostaglandin E receptor 1b (subtype EP1) (Danio rerio)
============================================================

Lipid-related gene in the LIPID MAPS Proteome Database (LMP012112). Gene ID 564945. UniProt D0EXE2.

Synonyms: ptger1a
Similarity: Belongs to the G-protein coupled receptor 1 family.
GO function: prostaglandin E receptor activity (IDA); thromboxane receptor activity (IEA)
GO component: integral component of membrane (IEA)
Domains: G protein-coupled receptor, rhodopsin-like; GPCR, rhodopsin-like, 7TM; Prostanoid EP1 receptor; Prostanoid receptor; Thromboxane receptor